Causal activity model. Organism: Danio rerio.

1. activity of comp [mutant phenotype: PMID 36452329]
   is causally upstream of or within regulation of extracellular matrix organization [mutant phenotype: PMID 36452329]
2. activity of comp [mutant phenotype: PMID 36452329]
   is causally upstream of or within tendon development [mutant phenotype: PMID 36452329]

Gene products: comp

Model: Tendon development enabled by comp Drer